Shh (MGI:MGI:98297)
Organism: Mus musculus
Type: Gene Ontology causal activity model

Annotated activities:
- Shh has glycosaminoglycan binding; occurs in tooth [direct assay: PMID 11476578]
- Shh has laminin-1 binding [direct assay: PMID 15056720]
- Shh acts causally upstream of or within positive regulation of cell population proliferation [direct assay, genetic interaction, mutant phenotype: PMID 11748155, PMID 15496441, PMID 16054035, PMID 16236765, PMID 16396903]
- Shh acts causally upstream of or within epithelial cell proliferation involved in salivary gland morphogenesis [mutant phenotype: PMID 15042696]
- Shh acts causally upstream of or within androgen metabolic process [mutant phenotype: PMID 15013801]
- Shh acts causally upstream of or within respiratory tube development [mutant phenotype: PMID 9731532]
- Shh acts causally upstream of or within developmental growth (occurs in lower jaw molar) [mutant phenotype: PMID 11044393]
- Shh acts causally upstream of or within anatomical structure development (results in development of urethra of male) [mutant phenotype: PMID 11485934]
- Shh acts causally upstream of or within protein localization to nucleus (occurs in neural stem cell) [direct assay: PMID 19952108]
- Shh acts causally upstream of or within odontogenesis [direct assay: PMID 10781055]
- Shh acts causally upstream of or within pattern specification process (occurs in cochlea) [mutant phenotype: PMID 12231626]
- Shh acts causally upstream of or within lung development (results in development of carina trachea) [mutant phenotype: PMID 15305287]
- Shh acts causally upstream of or within embryonic limb morphogenesis (occurs in hand) [genetic interaction: PMID 11389830]
- Shh acts causally upstream of or within lung development (results in development of lung) [genetic interaction, mutant phenotype: PMID 15136151, PMID 15305287]
- Shh acts causally upstream of or within regulation of gene expression (occurs in embryo; input Boc) [genetic interaction, mutant phenotype: PMID 18799682]
- Shh acts causally upstream of or within prostate epithelial cord elongation [direct assay: PMID 15013801]
- Shh acts causally upstream of or within anatomical structure development (results in development of anal canal) [mutant phenotype: PMID 11485934]
- Shh acts causally upstream of or within smoothened signaling pathway (input Gli1) [mutant phenotype: PMID 10340755]
- Shh acts causally upstream of or within positive regulation of skeletal muscle cell proliferation [mutant phenotype: PMID 11171399]
- Shh acts causally upstream of or within oligodendrocyte differentiation (occurs in telencephalon; results in acquisition of features of oligodendrocyte) [genetic interaction: PMID 11493571]
- Shh acts causally upstream of or within anatomical structure formation involved in morphogenesis (results in formation of anatomical entity trachea) [mutant phenotype: PMID 9768363]
- Shh acts causally upstream of or within positive regulation of transcription by RNA polymerase II (input Foxf1) [direct assay: PMID 11493558]
- Shh acts causally upstream of or within cell proliferation in external granule layer [direct assay: PMID 10970885]
- Shh acts causally upstream of or within embryonic limb morphogenesis [mutant phenotype: PMID 15315763]
- Shh acts causally upstream of or within regulation of DNA-templated transcription [mutant phenotype: PMID 11412027]
- Shh acts causally upstream of or within right lung development (results in development of right lung) [mutant phenotype: PMID 10500184]
- Shh acts causally upstream of or within forebrain development (results in development of forebrain) [genetic interaction: PMID 16020517]
- Shh acts causally upstream of or within blood coagulation [mutant phenotype: PMID 8835524]
- PR:000037269 acts causally upstream of or within embryonic limb morphogenesis (occurs in hand) [mutant phenotype: PMID 11389830]
- Shh acts causally upstream of or within positive regulation of neuroblast proliferation [direct assay: PMID 11748155]
- PR:000037269 acts causally upstream of or within anterior/posterior pattern specification (occurs in hand) [mutant phenotype: PMID 11389830]
- Shh acts causally upstream of or within dorsal/ventral neural tube patterning (occurs in neural tube) [direct assay: PMID 18590716]
- Shh acts causally upstream of or within epithelial tube branching involved in lung morphogenesis (occurs in lung) [mutant phenotype: PMID 10500184]
- Shh acts causally upstream of or within embryonic hindlimb morphogenesis [mutant phenotype: PMID 11118883]
- Shh acts causally upstream of or within negative regulation of apoptotic process [genetic interaction: PMID 19029980]
- Shh acts causally upstream of or within embryonic foregut morphogenesis [mutant phenotype: PMID 9731532]
- Shh acts causally upstream of or within lung development (results in development of right lung) [mutant phenotype: PMID 9768363]
- Shh acts causally upstream of or within cell population proliferation (occurs in neural tube; acts on population of neural stem cell) [genetic interaction: PMID 19056373]
- Shh acts causally upstream of or within trachea development [mutant phenotype: PMID 9731532]
- PR:000037269 acts causally upstream of or within smoothened signaling pathway (occurs in limb) [mutant phenotype: PMID 15075292]
- Shh acts causally upstream of or within trachea morphogenesis [mutant phenotype: PMID 9731532]
- Shh acts causally upstream of or within branching morphogenesis of an epithelial tube [mutant phenotype: PMID 15042696]
- Shh acts causally upstream of or within embryonic digit morphogenesis [genetic interaction: PMID 15930098]
- Shh acts causally upstream of or within tracheoesophageal septum formation [mutant phenotype: PMID 9731532]
- Shh acts causally upstream of or within embryonic skeletal system development (results in development of axial skeleton) [genetic interaction: PMID 17504941]
- Shh acts causally upstream of or within roof of mouth development [mutant phenotype: PMID 19304890]
- Shh acts causally upstream of or within branching involved in ureteric bud morphogenesis [mutant phenotype: PMID 16396903]
- Shh acts causally upstream of or within positive regulation of epithelial cell proliferation involved in prostate gland development [mutant phenotype: PMID 12221011]
- Shh acts causally upstream of or within establishment of cell polarity (occurs in epithelial cell; occurs in submandibular gland primordium) [direct assay: PMID 16332353]
- PR:000037269 acts causally upstream of or within anterior/posterior pattern specification (occurs in foot) [mutant phenotype: PMID 11389830]
- Shh acts causally upstream of or within embryonic morphogenesis [mutant phenotype: PMID 16492970]
- Shh acts causally upstream of or within mesenchymal smoothened signaling pathway involved in prostate gland development (occurs in mesenchymal stem cell; occurs in pelvic urethra of male) [mutant phenotype: PMID 12221011]
- Shh acts causally upstream of or within dorsal/ventral pattern formation (occurs in telencephalon) [genetic interaction: PMID 15269168]
- Shh acts causally upstream of or within lung development (results in development of left lung) [mutant phenotype: PMID 9768363]
- Shh acts causally upstream of or within oligodendrocyte differentiation (occurs in spinal cord; results in acquisition of features of oligodendrocyte) [genetic interaction: PMID 15880651]
- Shh acts causally upstream of or within angiogenesis [genetic interaction: PMID 17187775]
- Shh acts causally upstream of or within positive regulation of transcription by RNA polymerase II (input Gli1) [direct assay, mutant phenotype: PMID 10340755, PMID 9731532, PMID 9769173]
- Shh acts causally upstream of or within anatomical structure development (results in development of cloacal membrane) [mutant phenotype: PMID 11485934]
- Shh acts causally upstream of or within axon guidance [mutant phenotype: PMID 15065125]
- Shh acts causally upstream of or within cell fate specification [direct assay: PMID 18076286]
- Shh acts causally upstream of or within prostate gland development (results in development of prostate gland) [mutant phenotype: PMID 15013801]
- Shh acts causally upstream of or within positive regulation of transcription by RNA polymerase II (input Ptch1) [genetic interaction, mutant phenotype: PMID 10340755, PMID 19304890, PMID 9731532]
- Shh acts causally upstream of or within positive regulation of protein import into nucleus [genetic interaction: PMID 17043310]
- Shh acts causally upstream of or within cell development (occurs in retina; occurs in retinal cone cell) [mutant phenotype: PMID 16236765]
- Shh acts causally upstream of or within positive regulation of skeletal muscle tissue development [mutant phenotype: PMID 11171399]
- Shh acts causally upstream of or within regulation of prostatic bud formation [direct assay, mutant phenotype: PMID 12221011, PMID 18393306]
- Shh acts causally upstream of or within prostate gland development [mutant phenotype: PMID 10208740]
- Shh acts causally upstream of or within embryonic skeletal system development (results in development of maxilla) [genetic interaction: PMID 17504941]
- Shh acts causally upstream of or within camera-type eye development (results in development of optic stalk) [mutant phenotype: PMID 12756179]
- Shh acts causally upstream of or within embryonic skeletal system development (results in development of parietal bone) [genetic interaction: PMID 17504941]
- Shh acts causally upstream of or within male genitalia development (results in development of genital tubercle) [mutant phenotype: PMID 11684660]
- Shh acts causally upstream of or within bud outgrowth involved in lung branching [mutant phenotype: PMID 9731532]
- Shh acts causally upstream of or within smoothened signaling pathway [genetic interaction, mutant phenotype: PMID 11118883, PMID 16880529]
- Shh acts causally upstream of or within Bergmann glial cell differentiation (occurs in cerebellum; results in acquisition of features of Bergmann glial cell) [direct assay: PMID 10375501]
- Shh acts causally upstream of or within regulation of DNA-templated transcription (input Bmp4) [mutant phenotype: PMID 11171399]
- Shh acts causally upstream of or within embryonic skeletal system development (results in development of tympanic ring) [genetic interaction: PMID 17504941]
- Shh acts causally upstream of or within branching involved in blood vessel morphogenesis (occurs in 1st arch artery) [mutant phenotype: PMID 15936751]
- Shh acts causally upstream of or within ectoderm development [mutant phenotype: PMID 11118883]
- Shh acts causally upstream of or within spinal cord motor neuron differentiation (occurs in neural tube; results in acquisition of features of motor neuron) [genetic interaction: PMID 21552265]
- Shh acts causally upstream of or within forebrain regionalization (occurs in habenula) [mutant phenotype: PMID 24528677]
- Shh acts causally upstream of or within mesenchymal cell proliferation [mutant phenotype: PMID 9731532]
- Shh acts causally upstream of or within thyroid gland development [mutant phenotype: PMID 16968815]
- Shh acts causally upstream of or within branching involved in salivary gland morphogenesis [mutant phenotype: PMID 15042696]
- Shh acts causally upstream of or within forebrain regionalization (occurs in thalamus) [mutant phenotype: PMID 24528677]
- Shh acts causally upstream of or within branching involved in prostate gland morphogenesis [direct assay: PMID 10208740]
- Shh acts causally upstream of or within hair follicle development (results in development of embryo) [mutant phenotype: PMID 16054035]
- Shh acts causally upstream of or within osteoblast development [direct assay: PMID 16880529]
- Shh acts causally upstream of or within positive regulation of cerebellar granule cell precursor proliferation [direct assay: PMID 10027293]
- Shh acts causally upstream of or within negative regulation of protein binding [direct assay: PMID 35353806]
- Shh acts causally upstream of or within negative regulation of transcription by RNA polymerase II [direct assay: PMID 9769173]
- Shh acts causally upstream of or within central nervous system development (results in development of future spinal cord) [mutant phenotype: PMID 12435628]
- Shh acts causally upstream of or within camera-type eye development [genetic interaction: PMID 18582859]
- Shh acts causally upstream of or within digestive tract morphogenesis [mutant phenotype: PMID 9731532]
- Shh acts causally upstream of or within midbrain development (results in development of midbrain) [genetic interaction: PMID 16020517]
- Shh acts causally upstream of or within not prostatic bud formation (results in formation of anatomical entity prostate gland) [genetic interaction: PMID 15013801]
- Shh acts causally upstream of or within embryonic digestive tract morphogenesis [mutant phenotype: PMID 10821773]
- Shh acts causally upstream of or within pancreas development [mutant phenotype: PMID 10821773]
- Shh acts causally upstream of or within hair follicle morphogenesis [mutant phenotype: PMID 11520664]
- Shh acts causally upstream of or within positive regulation of DNA-templated transcription [direct assay: PMID 9356179]
- Shh acts causally upstream of or within intermediate filament organization (occurs in limb) [mutant phenotype: PMID 11171399]
- Shh acts causally upstream of or within negative regulation of mesenchymal cell apoptotic process [mutant phenotype: PMID 19422820]
- Shh acts causally upstream of or within ventral spinal cord interneuron specification [sequence orthology: GO_REF:0000008]
- Shh acts causally upstream of or within embryo development (results in development of lower jaw skeleton) [genetic interaction: PMID 16020517]
- Shh acts causally upstream of or within kidney development (results in development of metanephros) [mutant phenotype: PMID 11172440]
- Shh acts causally upstream of or within pancreas development (results in development of pancreas) [genetic interaction: PMID 11044404]
- Shh acts causally upstream of or within negative regulation of cell differentiation (occurs in neural retinal epithelium) [mutant phenotype: PMID 16236765]
- Shh acts causally upstream of or within regulation of proteolysis [direct assay: PMID 15136151]
- Shh acts causally upstream of or within negative regulation of proteasomal ubiquitin-dependent protein catabolic process [mutant phenotype: PMID 16611981]
- Shh acts causally upstream of or within axon guidance (occurs in retina) [mutant phenotype: PMID 12756179]
- Shh acts causally upstream of or within myoblast differentiation [direct assay: PMID 15238161]
- Shh acts causally upstream of or within cell development (occurs in retina horizontal cell; occurs in retina) [mutant phenotype: PMID 16236765]
- Shh acts causally upstream of or within heart looping [mutant phenotype: PMID 10411502]
- PR:000037269 acts causally upstream of or within embryonic digit morphogenesis (occurs in limb) [mutant phenotype: PMID 15075292]
- Shh acts causally upstream of or within smoothened signaling pathway (input Gli2) [direct assay: PMID 16611981]
- Shh acts causally upstream of or within striated muscle cell differentiation (occurs in limb; results in acquisition of features of slow muscle cell) [mutant phenotype: PMID 15238161]
- Shh acts causally upstream of or within thalamus development (results in development of tail central nervous system) [genetic interaction, mutant phenotype: PMID 19357274]
- Shh acts causally upstream of or within cellular response to lithium ion [direct assay: PMID 17284610]
- Shh acts causally upstream of or within axon guidance (occurs in future spinal cord) [direct assay: PMID 12679031]
- Shh acts causally upstream of or within lung-associated mesenchyme development [mutant phenotype: PMID 9731532]
- Shh acts causally upstream of or within endocytosis [direct assay: PMID 18477453]
- Shh acts causally upstream of or within heart development (results in development of outflow tract) [mutant phenotype: PMID 15936751]
- Shh acts causally upstream of or within positive regulation of striated muscle cell differentiation (occurs in limb) [mutant phenotype: PMID 11171399]
- Shh acts causally upstream of or within animal organ formation (results in formation of anatomical entity seminal vesicle) [mutant phenotype: PMID 15013801]
- Shh acts causally upstream of or within positive regulation of transcription by RNA polymerase II (input Pax1) [direct assay: PMID 9585504]
- Shh acts causally upstream of or within epithelial tube branching involved in lung morphogenesis [mutant phenotype: PMID 9731532]
- Shh acts causally upstream of or within salivary gland cavitation [direct assay: PMID 16332353]
- Shh acts causally upstream of or within neural crest cell migration (occurs in embryo; results in movement of migratory neural crest cell) [mutant phenotype: PMID 15936751]
- Shh acts causally upstream of or within inner ear development [mutant phenotype: PMID 17395647]
- Shh acts causally upstream of or within positive regulation of oligodendrocyte differentiation (occurs in future spinal cord) [direct assay: PMID 11171336]
- Shh acts causally upstream of or within primary prostatic bud elongation [direct assay: PMID 10208740]
- Shh acts causally upstream of or within negative regulation of transcription elongation by RNA polymerase II (input Shh) [direct assay: PMID 17284610]
- Shh acts causally upstream of or within left lung development (results in development of left lung) [mutant phenotype: PMID 10500184]
- Shh acts causally upstream of or within vasculature development [mutant phenotype: PMID 17881493]
- Shh acts causally upstream of or within signal transduction [author statement supported by traceable reference: PMID 11684660]
- Shh acts causally upstream of or within lung morphogenesis [mutant phenotype: PMID 10500184]
- Shh acts causally upstream of or within epithelial-mesenchymal cell signaling (part of prostate gland development; occurs in prostate gland) [genetic interaction: PMID 15987773]
- Shh acts causally upstream of or within regulation of epithelial cell proliferation involved in prostate gland development [mutant phenotype: PMID 12221011]
- Shh acts causally upstream of or within dorsal/ventral neural tube patterning [direct assay: PMID 17442700]
- Shh acts causally upstream of or within formation of anatomical boundary [mutant phenotype: PMID 9731532]
- Shh acts causally upstream of or within positive regulation of transcription by RNA polymerase II (input Gli3) [mutant phenotype: PMID 9731532]
- Shh acts causally upstream of or within determination of left/right symmetry [mutant phenotype: PMID 10500184]
- Shh acts causally upstream of or within striated muscle tissue development (results in development of limb) [mutant phenotype: PMID 11171399]
- Shh acts causally upstream of or within embryo development (results in development of nose) [genetic interaction: PMID 16020517]
- Shh acts causally upstream of or within regulation of gene expression (occurs in embryo; input Fzd8) [genetic interaction: PMID 18799682]
- Shh acts causally upstream of or within anterior/posterior pattern specification [mutant phenotype: PMID 11118883]
- Shh acts causally upstream of or within negative regulation of cell differentiation (occurs in gut) [direct assay: PMID 15337776]
- Shh acts causally upstream of or within embryonic organ development [mutant phenotype: PMID 15680353]
- Shh acts causally upstream of or within hindgut morphogenesis [mutant phenotype: PMID 11485934]
- PR:000037269 acts causally upstream of or within embryonic limb morphogenesis (occurs in foot) [mutant phenotype: PMID 11389830]
- Shh acts causally upstream of or within epithelial-mesenchymal cell signaling [mutant phenotype: PMID 19304890]
- Shh acts causally upstream of or within embryonic skeletal system development (results in development of mandible) [genetic interaction: PMID 17504941]
- Shh acts causally upstream of or within smoothened signaling pathway (part of regulation of cerebellar granule cell precursor proliferation; occurs in granule cell; occurs in cerebellum) [direct assay, mutant phenotype: PMID 10375501]
- Shh acts causally upstream of or within negative regulation of canonical Wnt signaling pathway [mutant phenotype: PMID 17284610]
- Shh acts causally upstream of or within smoothened signaling pathway (input Ptch1) [mutant phenotype: PMID 10340755]
- Shh acts causally upstream of or within regulation of mesenchymal cell proliferation (part of prostate gland development; occurs in pelvic urethra of male) [mutant phenotype: PMID 12221011]
- Shh acts causally upstream of or within pattern specification process (occurs in trunk somite) [genetic interaction: PMID 14602680]
- Shh acts causally upstream of or within artery development [genetic interaction: PMID 16968815]
- Shh acts causally upstream of or within positive regulation of Wnt signaling pathway [mutant phenotype: PMID 11520664]
- Shh acts causally upstream of or within limb development [mutant phenotype: PMID 19223390]
- Shh acts causally upstream of or within skin development (results in development of dermis) [mutant phenotype: PMID 10331973]
- Shh acts causally upstream of or within positive regulation of cell differentiation [mutant phenotype: PMID 10357934]
- Shh acts causally upstream of or within cell fate commitment (occurs in neural tube floor plate) [genetic interaction: PMID 17504941]
- Shh acts causally upstream of or within negative regulation of cell migration [direct assay: PMID 15337776]
- Shh acts causally upstream of or within smoothened signaling pathway (occurs in optic cup) [genetic interaction: PMID 17043310]
- Shh acts causally upstream of or within camera-type eye development (results in development of retina nuclear layer) [direct assay: PMID 12195432]
- Shh acts causally upstream of or within negative regulation of alpha-beta T cell differentiation (occurs in thymus primordium) [mutant phenotype: PMID 10981962]
- Shh acts causally upstream of or within cell development (occurs in amacrine cell; occurs in retina) [mutant phenotype: PMID 16236765]
- Shh acts causally upstream of or within positive regulation of gene expression (input Fgf8) [mutant phenotype: PMID 11118883]
- Shh acts causally upstream of or within branching involved in blood vessel morphogenesis (occurs in 3rd arch artery) [mutant phenotype: PMID 15936751]
- Shh acts causally upstream of or within negative regulation of Wnt signaling pathway [direct assay: PMID 9356179]
- Shh acts causally upstream of or within dorsal/ventral pattern formation (occurs in neural tube) [genetic interaction: PMID 21552265]
- Shh acts causally upstream of or within vasculogenesis [direct assay: PMID 15294868]
- Shh acts causally upstream of or within negative regulation of transcription by RNA polymerase II (input Wnt10b) [direct assay: PMID 9769173]
- Shh acts causally upstream of or within positive regulation of transcription by RNA polymerase II (input Bmp4) [mutant phenotype: PMID 9731532]
- Shh acts causally upstream of or within embryo development [mutant phenotype: PMID 17881493]
- Shh acts causally upstream of or within myotube differentiation (occurs in limb) [mutant phenotype: PMID 11171399]
- Shh acts causally upstream of or within limb bud formation [mutant phenotype: PMID 11118883]
- Shh acts causally upstream of or within regulation of DNA-templated transcription (input Myf5) [mutant phenotype: PMID 11171399]
- Shh acts causally upstream of or within spinal cord dorsal/ventral patterning [mutant phenotype: PMID 11748151]
- Shh acts causally upstream of or within regulation of gene expression [mutant phenotype: PMID 11476582]
- Shh acts causally upstream of or within lung lobe morphogenesis [mutant phenotype: PMID 9731532]
- Shh acts causally upstream of or within lung development [mutant phenotype: PMID 17187775]
- Shh acts causally upstream of or within neuron fate commitment (results in commitment to interneuron) [mutant phenotype: PMID 16221724]
- Shh acts causally upstream of or within positive regulation of mesenchymal cell proliferation [mutant phenotype: PMID 9731532]
- Shh acts causally upstream of or within cell-cell signaling (occurs in 1st branchial arch) [mutant phenotype: PMID 16492970]
- Shh acts causally upstream of or within lung epithelium development [mutant phenotype: PMID 9731532]
- Shh acts causally upstream of or within cell development (occurs in Purkinje cell; occurs in cerebellum) [mutant phenotype: PMID 15183722]
- Shh acts causally upstream of or within camera-type eye development (results in development of retina) [mutant phenotype: PMID 16236765]
- Shh acts causally upstream of or within mesenchymal cell proliferation involved in lung development [direct assay: PMID 9006067]
- Shh acts causally upstream of or within odontogenesis of dentin-containing tooth [mutant phenotype: PMID 11044393]
- Shh acts causally upstream of or within thalamus development (results in development of thalamus) [mutant phenotype: PMID 19357274]
- Shh acts causally upstream of or within striated muscle cell differentiation [direct assay: PMID 15238161]
- Shh acts causally upstream of or within positive regulation of transcription by RNA polymerase II [direct assay: PMID 9769173]
- Shh acts causally upstream of or within hindbrain development (results in development of cerebellum) [mutant phenotype: PMID 15183722]
- Shh acts causally upstream of or within oligodendrocyte development [direct assay: PMID 8660874]
- Shh acts causally upstream of or within cell-cell signaling (occurs in palatal shelf epithelium) [mutant phenotype: PMID 15199404]
- Shh acts causally upstream of or within branching involved in blood vessel morphogenesis (occurs in 2nd arch artery) [mutant phenotype: PMID 15936751]
- Shh acts causally upstream of or within regulation of cell population proliferation (occurs in optic disc) [direct assay: PMID 12756179]
- Shh acts causally upstream of or within embryonic limb morphogenesis (occurs in foot) [genetic interaction: PMID 11389830]
- Shh acts causally upstream of or within negative regulation of T cell proliferation [mutant phenotype: PMID 10981962]
- Shh acts causally upstream of or within telencephalon regionalization [mutant phenotype: PMID 11060228]
- Shh acts causally upstream of or within cell-cell signaling (occurs in palatal shelf mesenchyme) [mutant phenotype: PMID 15199404]
- Shh acts causally upstream of or within embryonic forelimb morphogenesis [mutant phenotype: PMID 11476582]
- Shh acts causally upstream of or within neuroblast proliferation (occurs in gut; acts on population of migratory trunk neural crest cell) [direct assay: PMID 15337776]
- Shh acts causally upstream of or within heart development (results in development of heart) [mutant phenotype: PMID 10500184]
- Shh acts causally upstream of or within mesenchymal-epithelial cell signaling (part of prostate gland development) [sequence orthology: PMID 12221011]
- Shh acts causally upstream of or within negative regulation of protein catabolic process [mutant phenotype: PMID 16611981]
- Shh has protein binding; input Gpc3 [physical interaction: PMID 18477453]
- Shh has protein binding; input Ptch1 [physical interaction: PMID 29118110]
- Shh has protein binding; input Cdon [physical interaction: PMID 17086203]
- Shh has protein binding; input Boc [physical interaction: PMID 17086203]
Other statements:
- Shh (located in cell surface) [direct assay: PMID 15576403]
- Shh (located in extracellular matrix (part of tooth)) [direct assay: PMID 11476578]
- Shh (located in extracellular region) [direct assay: PMID 7891723]
- Shh (located in membrane raft) [direct assay: PMID 15075292]
- Shh (located in membrane) [direct assay: PMID 18477453]
- cell development (occurs in cerebellum) [mutant phenotype: PMID 15183722]